TNNI1: pathway-derived functional interactions
Reactome functional interaction network. Organism: Homo sapiens.

- TNNI1 is acted on by [activation] PRKG1, PRKG2.
- TNNI1 is acted on by [catalysis, same complex, shared input] MYH3, MYH6, MYH8, MYL1, MYL2, MYL3, MYL4.
- TNNI1 is functionally linked, without direction, to [same complex] ACTN2, ACTN3, DES, DMD, MYBPC1, MYBPC2, MYBPC3, NEB, TCAP, TMOD1, TNNC1, TNNC2, TNNT1, TNNT2, TNNT3, TPM1, TPM2, TPM3, TPM4, TTN, VIM.